Phosphoglycerate kinase (gene PGK, UniProt Q5GRV2, HMDBP13019)

Organism: Wolbachia endosymbiont strain TRS of Brugia malayi
EC: 2.7.2.3
Domains: PGK (PF00162)

Pathways:
Biosynthesis of amino acids (map01230); Biosynthesis of secondary metabolites (map01110); Carbon metabolism (map01200); glycolysis; Glycolysis / Gluconeogenesis (map00010); Microbial metabolism in diverse environments (map01120)

Gene Ontology:
Biological process: glycolysis
Cellular component: cytoplasm
Molecular function: ATP binding; phosphoglycerate kinase activity

References:
PMID 15780005